Reaction: holo-[(phenol)carboxyphthiodiolenone synthase] (MNXM1090853) + 17-(4-hydroxyphenyl)heptadecanoate (MNXM162731) + ATP (MNXM3) = 17-(4-hydroxyphenyl)heptadecanoyl-[(phenol)carboxyphthiodiolenone synthase] (MNXM1090854) + diphosphate (MNXM11) + AMP (MNXM728294)
Not balanced or not checked.

The same reaction in each source database:
- Rhea: 17-(4-hydroxyphenyl)heptadecanoate + holo-[(phenol)carboxyphthiodiolenone synthase] + ATP = 17-(4-hydroxyphenyl)heptadecanoyl-[(phenol)carboxyphthiodiolenone synthase] + AMP + diphosphate

Names: 4-hydroxyphenylalkanoate adenylyltransferase FadD29
EC numbers: 6.2.1.51 (4-hydroxyphenylalkanoate adenylyltransferase FadD29)
Source identifiers: Rhea 55720
MetaNetX MNXR170563
